Vitamin A
Salmo salar, Comparative Toxicogenomics Database, MeSH D014801

Effects on cell and tissue processes:
- [Dichlorodiphenyl Dichloroethylene affects vitamin A metabolic process] which results in decreased abundance of Vitamin A, in Hepatocytes, Cells, Cultured (PMID 29148584)
